Regulon: CcpA regulon
Species: Clostridium butyricum 5521
Database: RegPrecise 3
Biological process: Carbohydrate metabolism
Effector: HPr, phosphocarrier protein
Regulator family: LacI
Regulator locus tag: CBY_2264
Regulog: CcpA - Clostridia-1
Regulator type: Transcription factor
Regulation mode: repressor (activator)
Size: 129 genes in 54 operons
Method: comparative genomics reconstruction; positions are relative to the first gene's start codon

Regulated operons:
- aroF-aroB-aroA-aroC-pheA-aroE-aroK. Site: CTTTAAAAGTTTAAAT at -92 (score 4.1). Genes: aroF (CBY_1585): 2-keto-3-deoxy-D-arabino-heptulosonate-7-phosphate synthase I beta (EC 2.5.1.54); aroB (CBY_1586): 3-dehydroquinate synthase (EC 4.2.3.4); aroA (CBY_1587): 5-enolpyruvylshikimate-3-phosphate synthase (EC 2.5.1.19); aroC (CBY_1588): Chorismate synthase (EC 4.2.3.5); pheA (CBY_1589): Chorismate mutase I (EC 5.4.99.5) / Prephenate dehydratase (EC 4.2.1.51) # AroHI/PheAIp/ACT domain; aroE (CBY_1590): Chorismate mutase I (EC 5.4.99.5) / Shikimate 5-dehydrogenase I alpha (EC 1.1.1.25); aroK (CBY_1591): Shikimate kinase I (EC 2.7.1.71).
- mglB-mglA-mglC. Site: ATGTAAACGATTTTAA at -43 (score 4.7). Genes: mglB (CBY_1710): Galactose/methyl galactoside ABC transport system, D-galactose-binding periplasmic protein MglB (TC 3.A.1.2.3); mglA (CBY_1711): Galactose/methyl galactoside ABC transport system, ATP-binding protein (TC 3.A.1.2.3); mglC (CBY_1712): Galactose/methyl galactoside ABC transport system, permease protein (TC 3.A.1.2.3).
- CBY_0874-CBY_0875. Site: AATAAAAAGATTAAAA at -228 (score 4.4). Genes: CBY_0874: PTS system, cellobiose-specific IIA component (EC 2.7.1.69); CBY_0875: PTS system, cellobiose-specific IIB component (EC 2.7.1.69).
- CBY_0862-CBY_0863-CBY_0864-CBY_0865-bglA. Site: ATGAAAATGATTACTT at -104 (score 4.7). Genes: CBY_0862: PTS system, cellobiose-specific IIC component (EC 2.7.1.69); CBY_0863: PTS system, cellobiose-specific IIA component (EC 2.7.1.69); CBY_0864: PTS system, cellobiose-specific IIB component (EC 2.7.1.69); CBY_0865: Putative sugar kinase; bglA (CBY_0866): 6-phospho-beta-glucosidase (EC 3.2.1.86).
- nanE-nanA-CBY_0840-CBY_0839-nanK-siaR. Sites: AAGAAAAAAATAACTT at -162 (score 4.1); TTGAAAATATTTTCAA at -66 (score 4.6). Genes: nanE (CBY_0842): N-acetylmannosamine-6-phosphate 2-epimerase (EC 5.1.3.9); nanA (CBY_0841): N-acetylneuraminate lyase (EC 4.1.3.3); CBY_0840: Predicted sialic acid transporter; CBY_0839: Conserved hypothetical protein; nanK (CBY_0838): N-acetylmannosamine kinase (EC 2.7.1.60); siaR (CBY_0837): Transcription regulator of sialic acid utilization, RpiR family.
- xylS. Sites: ATATAAAATTTTTAAA at -114 (score 4.2); AATAAAAAATTATTAT at -48 (score 4). Genes: xylS (CBY_2409): Alpha-xylosidase (EC 3.2.1.177).
- bglP. Site: ATAAAAATAATTAAAT at -42 (score 4.3). Genes: bglP (CBY_1093): PTS system, beta-glucoside-specific IIBCA component (EC 2.7.1.69).
- licT-bglP-bglH2. Sites: ATGTAAAAAATAATAT at -170 (score 4.2); TTGACAACGTTTTCTA at -147 (score 4.1). Genes: licT (CBY_4099): Beta-glucoside bgl operon antiterminator, BglG family; bglP (CBY_4098): PTS system, beta-glucoside-specific IIBCA component (EC 2.7.1.69); bglH2 (CBY_4097): Aryl-phospho-beta-D-glucosidase (EC 3.2.1.86).
- CBY_2074-CBY_2073. Site: AAGAAAACATTTACAA at -104 (score 4.5). Genes: CBY_2074: PTS system, cellobiose-specific IIA component (EC 2.7.1.69); CBY_2073: PTS system, cellobiose-specific IIB component (EC 2.7.1.69).
- sspA-CBY_0565-hslO. Site: AAGAAAATGATTTTAT at -116 (score 4.6). Genes: sspA (CBY_0566): Small acid-soluble spore protein beta; CBY_0565: Methyltransferase (EC 2.1.1.-); hslO (CBY_0564): Chaperonin.
- gldA-dhaK-dhaM-dhaL. Site: TTGTAAACGATATTAT at -61 (score 4.5). Genes: gldA (CBY_0508): Glycerol dehydrogenase (EC 1.1.1.6); dhaK (CBY_0507): Phosphoenolpyruvate-dihydroxyacetone phosphotransferase (EC 2.7.1.121), dihydroxyacetone binding subunit DhaK; dhaM (CBY_0506): Phosphoenolpyruvate-dihydroxyacetone phosphotransferase (EC 2.7.1.121), ADP-binding subunit DhaL; dhaL (CBY_0505): Phosphoenolpyruvate-dihydroxyacetone phosphotransferase (EC 2.7.1.121), subunit DhaM; DHA-specific IIA component.
- niaX. Site: ATGTAAATGTTTTAAA at -215 (score 4.8). Genes: niaX (CBY_0041): Substrate-specific component NiaX of predicted niacin ECF transporter.
- fucO. Site: TTGATAAAAATATAAT at -66 (score 4.1). Genes: fucO (CBY_1562): Lactaldehyde reductase (EC 1.1.1.77).
- dhaK-dhaM-dhaL. Site: ATGAAATAGTTATATA at -96 (score 4.2). Genes: dhaK (CBY_3691): Phosphoenolpyruvate-dihydroxyacetone phosphotransferase (EC 2.7.1.121), dihydroxyacetone binding subunit DhaK; dhaM (CBY_3690): Phosphoenolpyruvate-dihydroxyacetone phosphotransferase (EC 2.7.1.121), ADP-binding subunit DhaL; dhaL (CBY_3689): Phosphoenolpyruvate-dihydroxyacetone phosphotransferase (EC 2.7.1.121), subunit DhaM; DHA-specific IIA component.
- ispF. Site: ATGTAAATGTTTACCT at -90 (score 4.3). Genes: ispF (CBY_3009): 2-C-methyl-D-erythritol 2,4-cyclodiphosphate synthase (EC 4.6.1.12).
- agaN. Site: TTGAAAACAATTTCAA at -58 (score 4.6). Genes: agaN (CBY_1729): Alpha-galactosidase (EC 3.2.1.22).
- pelX. Sites: ATGAAAACGATTATAA at -164 (score 4.8); TTGTTAACGTTAACTA at -32 (score 4.1). Genes: pelX (CBY_2353): Pectate lyase (EC 4.2.2.9).
- manA. Site: ATGTAAATGAATTTTA at -77 (score 4). Genes: manA (CBY_1661): Mannose-6-phosphate isomerase (EC 5.3.1.8).
- CBY_2354-CBY_2355. Site: TTGAAATAAATTTATA at -77 (score 4.1). Genes: CBY_2354: Uncharacterized ABC transporter, ATP-binding protein; CBY_2355: Uncharacterized ABC transporter, ATP-binding and permease protein.
- fucI-CBY_1565-fucU-fucA-fucP. Site: AAGAAAACGTTTAAAA at -73 (score 4.7). Genes: fucI (CBY_1564): L-fucose isomerase; CBY_1565: rhamnulokinase; fucU (CBY_1566): L-fucose mutarotase (EC 5.1.3.n2); fucA (CBY_1567): L-fuculose phosphate aldolase (EC 4.1.2.17); fucP (CBY_1568): L-fucose:H+ symporter permease.
- CBY_2072-Cbei_4468-bglC. Site: AAGAAAACGTTTAATA at -157 (score 4.6). Genes: CBY_2072: PTS system, cellobiose-specific IIC component (EC 2.7.1.69); Cbei_4468 (CBY_2071): Transcriptional regulator, GntR family; bglC (CBY_2069): Beta-glucosidase (EC 3.2.1.21).
- CBY_0511-CBY_0510. Site: TTTAAAATGTAAAAAT at -98 (score 4). Genes: CBY_0511: Transcriptional regulator, MarR family; CBY_0510: Predicted transporter protein.
- CBY_3649. Sites: TTTTAAATATTTATTT at -232 (score 4.1); ATGAAAACAAATATTT at -64 (score 4.1). Genes: CBY_3649: Predicted N-acetylglucosaminyltransferase (EC 2.4.1.-).
- bglC. Site: ATGAAATCGATTTAAA at -34 (score 4.5). Genes: bglC (CBY_0850): Aryl-phospho-beta-D-glucosidase (EC3.2.1.86).
- galM-cbgA. Sites: TTAAAAAGGTTTTCAA at -118 (score 4.1); ATGAAAACTATTACAA at -32 (score 4.5). Genes: galM (CBY_4133): Aldose 1-epimerase (EC 5.1.3.3); cbgA (CBY_4134): Beta-galactosidase (EC 3.2.1.23).
- ytxC. Sites: TTATAAATATTTTAAA at -241 (score 4.2); ATAAAAAAATTAAAAT at -95 (score 4.2). Genes: ytxC (CBY_0558): Putative sporulation protein YtxC.
- bglA. Site: ATGTAAACAATTAAAT at -153 (score 4.6). Genes: bglA (CBY_0846): 6-phospho-beta-glucosidase (EC 3.2.1.86).
- CBY_2799. Site: ATGAAAAAGTTAAATA at -93 (score 4.6). Genes: CBY_2799: Putative peptidoglycan N-acetylglucosamine deacetylase (EC 3.5.1.-).
- CBY_2696. Site: ATGAAAAAAATTAAAA at -153 (score 4.6). Genes: CBY_2696: Hypothetical membrane protein.
- galK-galE-galT-galR. Site: CTGAAAATGTTTTCTT at 55 (score 4.3). Genes: galK (CBY_1726): Galactokinase (EC 2.7.1.6); galE (CBY_1725): UDP-glucose 4-epimerase (EC 5.1.3.2); galT (CBY_1724): Galactose-1-phosphate uridylyltransferase (EC 2.7.7.10); galR (CBY_1723): Transcription regulator of galactose utilization, LacI family.
- ltaE. Site: AAGAAAATGTTTACAA at -222 (score 4.6). Genes: ltaE (CBY_3247): Low-specificity L-threonine aldolase (EC 4.1.2.5).
- CBY_1741. Site: ATGATAATGTTTATAT at -77 (score 4.5). Genes: CBY_1741: PTS system, cellobiose-specific IIB component.
- cggR-gapC-pgk. Site: TTTTAAATAATTAAAA at -122 (score 4.1). Genes: cggR (CBY_4067): Central glycolytic genes regulator; gapC (CBY_4068): NAD-dependent glyceraldehyde-3-phosphate dehydrogenase (EC 1.2.1.12); pgk (CBY_4069): Phosphoglycerate kinase (EC 2.7.2.3).
- cheY-cheX. Sites: AAGTAAAAGTTTTCAT at -220 (score 4.6); TTGAAAATATTTTTAT at -195 (score 4.6); ATGATAATAATTTATA at -84 (score 4.2). Genes: cheY (CBY_1888): Chemotaxis protein cheY; cheX (CBY_1887): Chemotaxis protein CheX.
- pflD-pflC. Site: TTGTAAACGTTTATTT at -101 (score 4.6). Genes: pflD (CBY_1978): pyruvate formate-lyase; pflC (CBY_1977): Pyruvate formate-lyase activating enzyme (EC 1.97.1.4).
- malH-malF-malG-malQ. Site: TTGTAAAAGTTTACTT at -226 (score 4.6). Genes: malH (CBY_2940): Maltose/maltodextrin ABC transporter, periplasmic component; malF (CBY_2941): Maltose/maltodextrin ABC transporter, permease protein MalF; malG (CBY_2942): Maltose/maltodextrin ABC transporter, permease protein MalG; malQ (CBY_2943): 4-alpha-glucanotransferase (amylomaltase) (EC 2.4.1.25).
- kdpA-kdpB-kdpC-CBY_3685-kdpD-kdpE. Site: ATGTAAATGTTTTAAG at -250 (score 4.3). Genes: kdpA (CBY_3688): Potassium-transporting ATPase A chain (EC 3.6.3.12) (TC 3.A.3.7.1); kdpB (CBY_3687): Potassium-transporting ATPase B chain (EC 3.6.3.12) (TC 3.A.3.7.1); kdpC (CBY_3686): Potassium-transporting ATPase C chain (EC 3.6.3.12) (TC 3.A.3.7.1); CBY_3685: hypothetical protein; kdpD (CBY_3684): Osmosensitive K+ channel histidine kinase KdpD (EC 2.7.3.-); kdpE (CBY_3683): Transcription regulator of potassium transport, OmpR family.
- ptnA-manY-ptnD. Site: ATGAAAATAAATTAAA at -370 (score 4.2). Genes: ptnA (CBY_1459): PTS system, mannose-specific IIBA component (EC 2.7.1.69); manY (CBY_1460): PTS system, mannose-specific IIC component (EC 2.7.1.69); ptnD (CBY_1461): PTS system, mannose-specific IID component (EC 2.7.1.69).
- galU. Sites: TAATAAATGATTAAAT at -147 (score 4.1); ATTAAAACGTTTAAAA at -99 (score 4.7). Genes: galU (CBY_1554): UTP-glucose-1-phosphate uridylyltransferase (EC 2.7.7.9).
- glcA. Sites: TTGAAAAAATTTTAGT at -223 (score 4.1); AAGAAATAAATTTAAT at -130 (score 4.1). Genes: glcA (CBY_3256): L-lactate permease.
- lrgA-lrgB-CBY_0411-CBY_0410. Site: ATAAAAAAGTTTTAAA at -80 (score 4.6). Genes: lrgA (CBY_0413): Antiholin-like protein LrgA; lrgB (CBY_0412): LrgA-associated membrane protein LrgB; CBY_0411: Hypothetical protein; CBY_0410: Transcriptional regulator, GntR family.
- nifJ2. Site: AATTAAATGTTTAAAT at -186 (score 4.4). Genes: nifJ2 (CBY_3642): Pyruvate-flavodoxin oxidoreductase (EC 1.2.7.-).
- nifJ2. Site: TTTATAAAAATTTAAT at -228 (score 4.1). Genes: nifJ2 (CBY_1889): Pyruvate-flavodoxin oxidoreductase (EC 1.2.7.-).
- nifJ2. Site: TTGTAAACAATAAAAA at -166 (score 4.3). Genes: nifJ2 (CBY_0233): Pyruvate-flavodoxin oxidoreductase (EC 1.2.7.-).
- lacR-CBY_2985-CBY_2986-CBY_2987-lacA-lacB-agaY. Sites: ATATTAACGTTTTTAT at -77 (score 4.2); AAGTAAAAAAATTAAT at -73 (score 3.9). Genes: lacR (CBY_2984): Lactose phosphotransferase system repressor lacR; CBY_2985: PTS system, putative lactose-specific IIBC component (EC 2.7.1.69); CBY_2986: PTS system, putative lactose-specific IIB component (EC 2.7.1.69); CBY_2987: PTS system, putative lactose-specific IIC component (EC 2.7.1.69); lacA (CBY_2988): Galactose-6-phosphate isomerase, LacA subunit (EC 5.3.1.26); lacB (CBY_2989): Galactose-6-phosphate isomerase, LacB subunit (EC 5.3.1.26); agaY (CBY_2990): Tagatose-1,6-bisphosphate aldolase GatY (EC 4.1.2.-).
- uxaB-uxaA-kduD. Sites: TTGAAAATATTAATTA at -150 (score 4.2); ATTTAAATTATTATAT at -40 (score 4.1). Genes: uxaB (CBY_0247): Altronate oxidoreductase (EC 1.1.1.58); uxaA (CBY_0246): Altronate hydrolase (EC 4.2.1.7); kduD (CBY_0245): 2-deoxy-D-gluconate 3-dehydrogenase (EC 1.1.1.125).
- xylR. Site: AATAAAAATATATAAT at -95 (score 4). Genes: xylR (CBY_2431): Transcription repressor of xylose utilization, ROK family.
- CBY_2380-CBY_2379. Sites: TTTAAAAAGTATTTTT at -72 (score 4.1); TATAAAACTTTTTAAA at -42 (score 4.2). Genes: CBY_2380: Hypothetical protein; CBY_2379: Predicted xylose isomerase.
- ulaE-tkt2-tkt3-tal-rpe. Site: TATAAAAAGTTATTTA at -66 (score 4). Genes: ulaE (CBY_3808): L-ribulose-5-phosphate 3-epimerase (EC 5.1.3.22); tkt2 (CBY_3807): Putative transketolase; tkt3 (CBY_3806): Transketolase; tal (CBY_3805): Transaldolase (EC 2.2.1.2); rpe (CBY_3804): Ribulose-phosphate 3-epimerase (EC 5.1.3.1).
- xylB-xylR-tal-tkt. Sites: TTTAAAAAGAATTTTA at -77 (score 3.9); TTAAAAATGTTTTTAT at -57 (score 4.5); TTGTAAATGTTTAATA at -34 (score 4.6). Genes: xylB (CBY_2342): Xylulose kinase (EC 2.7.1.17); xylR (CBY_2343): Transcription repressor of xylose utilization, ROK family; tal (CBY_2344): Transaldolase (EC 2.2.1.2); tkt (CBY_2345): Transketolase (EC 2.2.1.1).
- tkt. Sites: ATGAATAAATTTACAA at -76 (score 4.1); ATGATTAAGATTTTAA at -59 (score 3.9); TGGAAAACATTTGAAT at -42 (score 3.9). Genes: tkt (CBY_2438): Transketolase (EC 2.2.1.1).
- pelL2. Sites: AAGAAAATATTTACAA at -115 (score 4.4); TTGTTAACGATAACAA at -41 (score 4.2). Genes: pelL2 (CBY_3715): Pectate lyase, secreted, polysaccharide lyase family.
- CBY_0242-CBY_0241. Site: ATGTAAATAATTACAA at -54 (score 4.4). Genes: CBY_0242: Conserved hypothetical protein; CBY_0241: Predicted polysaccharide deacetylase.
- CBY_0240-CBY_0239. Site: AAATAAATAATTTTAT at -52 (score 3.9). Genes: CBY_0240: Permease of the Na:galactoside symporter family; CBY_0239: Glycoside hydrolase.
